ELF1 (E74-like factor 1 (ets domain transcription factor))
Signalling relations curated in SPIKE. Organism: Homo sapiens.

- Member of: ETS TFs (family)
- Upstream: ATM regulates (effect not stated) ELF1 by phosphorylation [Matsuoka 2007, PMID 17525332]
- Interacts with: NFYB (IP) [PMID 16189514]; RB1 (IP) [PMID 16189514]; BCL6 (Y2H) [PMID 17145710]